MNXR187477: reaction in the MetaNetX namespace

Reaction: 4alpha-formyl-stigmasta-7,24(24(1))-dien-3beta-ol (MNXM10257) + 2 FERRICYTOCHROME-B5 (MNXM726595) + 2 H2O (WATER) = 4alpha-hydroxymethyl-stigmasta-7,24(24(1))-dien-3beta-ol (MNXM10264) + 2 FERROCYTOCHROME-B5 (MNXM726613) + O2 (MNXM735438)
Not balanced or not checked.

The same reaction in each source database:
- ModelSEED rxn47499: O2 + 2 H+ + 4alpha-hydroxymethyl-stigmasta-7,24(241)-dien-3beta-ol + 2 FERROCYTOCHROME-B5 = 2 H2O + 4alpha-formyl-stigmasta-7,24(241)-dien-3beta-ol + 2 FERRICYTOCHROME-B5
